Organism: Pseudomonas putida KT2440
Source: CollecTF

Activated targets (3):
- PP_3187: site CGCAGCTTTAATGTGCA at NC_002947.3:3615531-3615547, Beta-gal reporter assay, DNAse footprinting, Visual sequence inspection, PMID 19648236
- PP_2842: site CGCCCCTGCTTTGTGCG at NC_002947.3:3246691-3246707, Beta-gal reporter assay, DNAse footprinting, Visual sequence inspection, PMID 19648236
- PP_5234: site TGCACATTTTTCGCGCA at NC_002947.3:5968351-5968367, Beta-gal reporter assay, DNAse footprinting, Visual sequence inspection, PMID 19648236; site CGCACCGAAATTGTGCA at NC_002947.3:5968318-5968334, Beta-gal reporter assay, DNAse footprinting, Visual sequence inspection, PMID 19648236

Repressed targets (1):
- PP_0675: site CGCCCTATTCCGGTGCG at NC_002947.3:788690-788706, Beta-gal reporter assay, DNAse footprinting, In-vitro transcription, Site directed mutagenesis, PMID 20735780

Regulon: NtrC regulon
Regulator gene: Q88CY1
